RHEA:50888: an N-acylsphingoid base 1-phosphate + H2O = an N-acyl-sphingoid base + phosphate

Participants:
- an N-acylsphingoid base 1-phosphate [ceramide 1-phosphate(2−)]: CHEBI:84404; formula C4H6NO6PR2, charge -2; SMILES [1*][C@@H](O)[C@H](COP(=O)([O-])[O-])NC([2*])=O
- H2O [water]: CHEBI:15377; formula H2O, charge 0; SMILES O
- an N-acyl-sphingoid base [N-acylsphingoid]: CHEBI:83273; formula C4H7NO3R2, charge 0; SMILES [1*][C@@H](O)[C@H](CO)NC([2*])=O
- phosphate [hydrogenphosphate]: CHEBI:43474; formula HO4P, charge -2; SMILES O=P([O-])([O-])O
Reaction SMILES (left to right): [1*][C@@H](O)[C@H](COP(=O)([O-])[O-])NC([2*])=O.[H]O[H]>>[1*][C@@H](O)[C@H](CO)NC([2*])=O.O=P([O-])([O-])O
Status: approved, chemically balanced.
Gene Ontology function: GO:0106235 ceramide-1-phosphate phosphatase activity
General form of 1 reaction(s):
- an N-acylsphing-4-enine 1-phosphate + H2O = an N-acylsphing-4-enine + phosphate (RHEA:33743)

Literature: PMID:9305923
